Pathway: 4-amino-4-deoxy-alpha-L-arabinose undecaprenyl phosphate biosynthesis
Organism: Salmonella typhimurium (strain LT2 / SGSC1412 / ATCC 700720)

Class: Glycolipid biosynthesis

Sub-pathway: 4-amino-4-deoxy-alpha-L-arabinose undecaprenyl phosphate from UDP-4-deoxy-4-formamido-beta-L-arabinose and undecaprenyl phosphate
Step 1 of 2: Undecaprenyl-phosphate 4-deoxy-4-formamido-L-arabinose transferase, gene arnC (STM2298), UniProt O52324, EC 2.4.2.53
  UDP-4-deoxy-4-formamido-beta-L-arabinose + di-trans,octa-cis-undecaprenyl phosphate = 4-deoxy-4-formamido-alpha-L-arabinopyranosyl di-trans,octa-cis-undecaprenyl phosphate + UDP [RHEA:27722]
  Location: Cell inner membrane; Multi-pass membrane protein
Step 2 of 2: Probable 4-deoxy-4-formamido-L-arabinose-phosphoundecaprenol deformylase ArnD, gene arnD (STM2300), UniProt O52326, EC 3.5.1.n3
  4-deoxy-4-formamido-alpha-L-arabinopyranosyl di-trans,octa-cis-undecaprenyl phosphate + H2O = 4-amino-4-deoxy-alpha-L-arabinopyranosyl di-trans,octa-cis-undecaprenyl phosphate + formate [RHEA:27734]
  Function: Catalyzes the deformylation of 4-deoxy-4-formamido-L-arabinose-phosphoundecaprenol to 4-amino-4-deoxy-L-arabinose-phosphoundecaprenol. The modified arabinose is attached to lipid A and is required for resistance to polymyxin and cationic antimicrobial peptides (Probable).
  Evidence for the pathway: by sequence model
